Clomifene (INN)
KEGG drug D07726
Also called: Clomiphene

Properties
* Formula: C26H28ClNO
* Exact mass: 405.1859
* Mol weight: 405.96

Efficacy
* Ovulation inducing agent, Gonadotropin stimulant, Estrogen receptor agonist/antagonist

Targets
* NR3A (ESR)

Pathways of the targets
* Estrogen signaling pathway (hsa04915)

Class
* Hormonal agent
* DG01619  Estrogen receptor antagonist/modulator

Classification
* Anatomical Therapeutic Chemical (ATC) classification > G GENITO URINARY SYSTEM AND SEX HORMONES > G03 SEX HORMONES AND MODULATORS OF THE GENITAL SYSTEM > G03G GONADOTROPINS AND OTHER OVULATION STIMULANTS > G03GB Ovulation stimulants, synthetic > G03GB02 Clomifene
* Drug groups > Hormonal agent > DG01619  Estrogen receptor antagonist/modulator > DG00474  Clomifene
* Target-based classification of drugs > Nuclear receptors > Estrogen like receptors > Estrogen receptor > NR3A (ESR)

Comment
* Selective estrogen receptor modulators (SERMs)
* Same as: C06917
* ATC code: G03GB02
* Chemical structure group: DG00474
* Product (DG00474): D00962<JP/US>

Cross-references
* CAS: 911-45-5
* PubChem: 51092022
* ChEBI: 3752
* PDB-CCD: 53Q[PDBj]
* LigandBox: D07726
* J-GLOBAL: J7.163C
